A mathematical model


Species
- ACA: initial 0.0738334; CHEBI:15343; KEGG C00084
- ADP: initial 0.108367; CHEBI:16761; KEGG C00008
- ADPo: initial 1.1; fixed; CHEBI:16761; KEGG C00008
- AMP: initial 0.00261149; CHEBI:16027; KEGG C00020
- ATP: initial 4.49064; CHEBI:15422; KEGG C00002
- ATPo: initial 3.5; fixed; CHEBI:15422; KEGG C00002
- BPG: initial 0.299109; CHEBI:19324
- EtOH: initial 0.339813; CHEBI:16236; KEGG C00469
- F6P: initial 0.65939; CHEBI:15946; KEGG C00085
- FBP: initial 0.00770135; CHEBI:16905; KEGG C00354
- GAP: initial 0.00190919; CHEBI:29052; KEGG C00118
- Glc: initial 0.0112817; KEGG C00293; CHEBI:17234
- Glco: initial 50; fixed
- NAD: initial 3.62057; CHEBI:13389
- NADH: initial 0.616118; CHEBI:16908; KEGG C00004
- NADHo: initial 0.24; fixed; CHEBI:16908; KEGG C00004
- NADo: initial 4; fixed; CHEBI:13389
- P: initial 0; fixed
- PEP: initial 0.00211259; CHEBI:44897; KEGG C00074
- Pyr: initial 0.00422702; CHEBI:32816; KEGG C00022

Reactions
1. v_1: Glco <=> Glc
   rate = k0 * Glco
2. v_10: EtOH <=> P
   rate = k0 * EtOH
3. v_11: ACA <=> P
   rate = k0 * ACA
4. v_12: Pyr <=> P
   rate = k0 * Pyr
5. v_13: PEP <=> P
   rate = k0 * PEP
6. v_14: BPG <=> P
   rate = k0 * BPG
7. v_15: GAP <=> P
   rate = k0 * GAP
8. v_16: FBP <=> P
   rate = k0 * FBP
9. v_17: F6P <=> P
   rate = k0 * F6P
10. v_18: F6P <=> P
   rate = kf10 * F6P
11. v_19: Glc <=> P
   rate = k0 * Glc
12. v_2: Glc + ATP <=> F6P + ADP
   rate = V1m * ATP * Glc / (K1Glc + Glc) / (K1ATP + ATP)
13. v_20: NADo <=> NAD
   rate = k0 * NADo
14. v_21: NAD <=> P
   rate = k0 * NAD
15. v_22: NADHo <=> NADH
   rate = k0 * NADHo
16. v_23: NADH <=> P
   rate = k0 * NADH
17. v_24: ADPo <=> ADP
   rate = k0 * ADPo
18. v_25: ADP <=> P
   rate = k0 * ADP
19. v_26: ATPo <=> ATP
   rate = k0 * ATPo
20. v_27: ATP <=> P
   rate = k0 * ATP
21. v_28: AMP <=> P
   rate = k0 * AMP
22. v_29: AMP + ATP <=> 2 ADP
   rate = kf9 * AMP * ATP - kr9 * ADP^2
23. v_3: F6P + ATP <=> FBP + ADP
   modifier: AMP (raises the rate)
   rate = V2m * F6P^2 / (K2 + K2 * kappa2 * ATP^2 / AMP^2 + F6P^2) * ATP / (K2mATP + ATP)
24. v_4: FBP <=> 2 GAP
   rate = k3f * FBP - k3b * GAP^2
25. v_5: GAP + NAD <=> BPG + NADH
   rate = V4m * GAP * NAD / (K4G + GAP) / (K4N + NAD)
26. v_6: BPG + ADP <=> PEP + ATP
   rate = k5f * BPG * ADP - k5r * PEP * ATP
27. v_7: PEP + ADP <=> Pyr + ATP
   rate = V6m * ADP * PEP / (K6PEP + PEP) / (K6ADP + ADP)
28. v_8: Pyr <=> ACA
   rate = V7m * Pyr / (K7 + Pyr)
29. v_9: ACA + NADH <=> EtOH + NAD
   rate = k8f * ACA * NADH - k8r * EtOH * NAD

Parameters
K1ATP = 0.063; K1Glc = 0.1; K2 = 0.0016; K2mATP = 0.01; K4G = 1; K4N = 1; K6ADP = 0.3; K6PEP = 0.2; K7 = 0.3; V1m = 0.5; V2m = 1.5; V4m = 10
V6m = 10; V7m = 2; k0 = 0.011; k3b = 50; k3f = 1; k5f = 1; k5r = 0.5; k8f = 1; k8r = 0.000143; kappa2 = 0.017; kf10 = 0.05; kf9 = 10
kr9 = 10

This is nielsen (SBML model, repository ICB-DCM/solverstudy).